Curated chemical-gene interactions, Comparative Toxicogenomics Database
Organism: Homo sapiens

The compound results in increased activity of protein:
- NR1I2 (PMID 27551952)

The compound results in increased activity of protein alternative form:
- NR1I3 (PMID 27551952)

Compound: bis(2-propylheptyl)phthalate (MeSH C000595304)
